SynGO synapse annotation of Grik4
Organism: Mus musculus
Type: Gene Ontology causal activity model
Rationale: KA1 kainate receptor 8/9/2017 Pim Fig.4: "Ultrastructural localization of kainate receptor subunits at mossy fiber synapses" - Literal: "Localization of gold labeling was common in the presynaptic mossy terminals (m) as well as in postsynaptic spines ... Gold often is associated with the presynaptic or postsynaptic cell membranes (arrowheads)" Fig.5: "Distribution of immunogold particles at mossy fiber synapses" - Literal: "Analysis of the gold particles measured within 50 nm from the presynaptic and postsynaptic membrane revealed that KA1 and KA2 are concentrated within 20-30 nm of the synaptic membrane (Fig. 5). For KA1 subunits, the major peak of distribution was on the presynaptic membrane, and a smaller peak of distribution was near the postsynaptic membrane in both synaptic and extrasynaptic zones. Although there is a substantial concentration at synaptic sites, the relative amounts of presynaptic versus postsynaptic labeling is a little more prevalent in extrasynaptic sites. KA2 subunits were located predominantly on the postsynaptic membrane in synaptic and extrasynaptic areas (Fig. 5, graphs)." - Based on the known transmembrane topology of the protein, the "integral component of ... membrane" term was chosen.. Experimental description: Immunolabeling and imaging analysis. Adult mice were transcardially perfused with 4% paraformaldehyde. Brains were removed, cryopro- tected in 20% sucrose in PBS, frozen, and cut into 30-

Annotated activities:
1. activity of Grik4 [electron microscopy, immunodetection assay: PMID 12954862]
   occurs in: presynaptic membrane (part of hippocampal mossy fiber to CA3 synapse) [PMID 12954862]

Gene products: Grik4